Activation of NFKB signaling pathway increases the expression of pro-inflammatory genes to aggravate the inflammation of UC
Ulcerative colitis: molecular insights and intervention therapy. Yuqing Liang, et al. Mol Biomed. 2024 Dec;5(NA). PMC11464740, F2

Activation of NF-κB signaling pathway increases the expression of pro-inflammatory genes to aggravate the inflammation of UC. IKK activation can phosphorylate NF-κB inhibitors, leading to their proteasomal degradation. This process activates and releases NF-κB complexes into the nucleus, triggering the expression of target genes involved in cell proliferation and apoptosis, and initiating downstream signaling pathways. Increased expression of NF-κB P-p65 is associated with elevated secretion of proinflammatory cytokines and other factors, exacerbating intestinal mucosal inflammation in UC. ‘Adapted from “FullTemplateName”, by BioRender.com (CurrentYear). Retrieved from https://app.biorender.com/biorender-templates’

Automatic matches of the figure's words to Homo sapiens gene names (unchecked): TLR1, TLR2, TLR3, TLR4, TLR5, TLR6, TLR7, TLR8, TLR9, TLR10, NFKB1, CD40, ARHGEF7, ASCC1, H3P40, REL, RELA, SYT1, GORASP1, WNK1, IKBKG, CHUK, IKBKB, CRP, CSRP1, PPIAP10, TNF, PTGS2
